Regulated operon: ahpCF
Species: Bacillus subtilis 168
Database: DBTBS 4.1

Genes
Genes Synonyms Direction Genome position Function COG ID
ahpC perR + 4118950..4119513 COG0450O
ahpF ndh + 4119527..4121056 COG3634O

Operon evidence: Northern blotting (2.4 kb transcript)
Reference: Antelmann H, et al. (1996), BSORF

Promoters

Binding factor Regulation Location Absolute position Binding seq.(cis-element) Experimental evidence
PerR Negative -36:+26 4118850..4118911 CTTGACAAAAAATATATATTAATTAATAATTCATATATAATTAGAATTATTATTGAAAGCGA Herbig AF, et al. (2001): FT
SigA Promoter -41:+6 4118845..4118891 TATGGCTTGACAAAAAATATATATTAATTAATAATTCATATATAATT Antelmann H, et al. (1996): PE HM

Terminator

Terminator sequence Absolute position Position from stop codon Free energy [kcal/mol] Downstream of
AGAAATCCGCTATATTGCCAGATTGGCAGGATAGCGGATTTTTCTTTTTCTAC
     >>>>>>>>>>>>>>>   <<<<<<<<<<<<<<<
4121066..4121098
10..42
-24.0
ahpF
